Organism: Escherichia coli O127:H6 (strain E2348/69 / EPEC)

Member: Lipoprotein signal peptidase, gene lspA (E2348C_0027), UniProt B7UI72, EC 3.4.23.36
  Release of signal peptides from bacterial membrane prolipoproteins. Hydrolyzes -Xaa-Yaa-Zaa-|-(S,diacylglyceryl)Cys-, in which Xaa is hydrophobic (preferably Leu), and Yaa (Ala or Ser) and Zaa (Gly or Ala) have small, neutral side chains.
  Location: Cell inner membrane; Multi-pass membrane protein
  Evidence for the pathway: by sequence model

Pathway: lipoprotein biosynthesis (signal peptide cleavage) (protein modification) in Escherichia coli O127:H6 (strain E2348/69 / EPEC).
